Pathway figure: Simplified schematic of the cAMP/CREB signaling pathway
Paper: Senescent-induced dysregulation of cAMP/CREB signaling and correlations with cognitive decline. Rolf T. Hansen, et al. Brain Res. ;1516:93-109. PMC3760033, F1

Caption: Simplified schematic of the cAMP/CREB signaling pathway. Multiple pathways are capable of converging to phosphorylate CREB and initiate gene transcription. For standard G-protein coupled receptor signaling (GPCR), binding of a ligand such as norepinephrine (NE) or acetylcholine (ACh) to its receptor activates the α-subunit, which then in turn activates adenylyl cyclase (AC). AC catalyzes the formation of cAMP from ATP in an energy dependent manner. Cyclic AMP activates protein kinase A (PKA) by binding to the regulatory subunits and relieving auto-inhibition. Once activated, the catalytic units of PKA are free to phosphorylate cAMP response-element binding-protein (CREB) in the nucleus. Once phosphorylated CREB binds cAMP response element (CRE) promoter sites on the DNA. CREB then recruits several co-activator proteins (CBP, p300) that have histone-acetyl-transferase activity which loosen the DNA, allowing RNA polymerase II to initiate gene transcription for products such as brain-derived neurotrophic-factor (BDNF) and certain receptor subunits. Phosphodiesterases (PDEs) hydrolyze cAMP and thus attenuate the effects of cAMP downstream. Glutamatergic signaling is also capable of activating the cAMP pathway through AMPA and NMDA receptors. Once the NMDA receptor is activated by AMPA induced depolarization, binding of glutamate, and expulsion of the magnesium ion, calcium flow through the NMDA receptor is capable of activating certain AC isoforms sensitive to calcium (I, III, VIII) which results in subsequent phosphorylation of CREB. In addition, CREB can also experience glutamatergic- and calcium-mediated phosphorylation via the Calmodulin-CamKIV pathway. Lastly, CREB is also capable of being phosphorylated via the mitogen-activated protein-kinase (MAPK) pathway which can be activated by binding of a trophic factor such as BDNF to its receptor tyrosine kinase b (TrkB).Abbreviations : Glutamate (Glu), 2-amino-3-(3-hydroxy-5-methyl-isoxazol-4-yl) propanoic acid (AMPA), N-methyl-D-aspartate (NMDA) receptor, depolarization (depol.), rat-sarcoma protein (RAS), ribosomal s6 kinase (RS6), RNA polymerase II (RNA Pol II), CREB binding protein (CBP).
